One subsystem of iEC1368_DH5a, a genome-scale metabolic model of Escherichia coli DH5[alpha]: 1 reaction and 1 gene.
The model file names no subsystems; reactions are grouped by the subsystem or pathway that their identifiers have in BiGG, VMH, KEGG or MetaCyc, so a group may be only a fragment of its pathway.

1. Glutathione peridoxase, EC 1.11.1.9
   2 Reduced glutathione + Hydrogen peroxide => Oxidized glutathione + 2 H2O  (cytosol)
   Genes: BtuE

Subsystem: Glutathione metabolism